Reaction: N,N-Dimethyl-1,4-phenylenediamine + Benzyloxycarbonyl-Gln-Leu <-> NH3 + Protein N5-alkylglutamine (SABIO-RK)
MetaNetX Reaction: MNXR132974

Cavia porcellus: protein-glutamine gamma-glutamyltransferase (EC 2.3.2.13), Q7M0F8. Source: Tissue transglutaminase acylation: Proposed role of conserved active site Tyr and Trp residues revealed by molecular modeling of peptide substrate binding (PMID 15010546).
  N,N-Dimethyl-1,4-phenylenediamine + Benzyloxycarbonyl-Gln-Leu => NH3 + Protein N5-alkylglutamine; tissue liver; rate law Ping Pong (modified); pH 7, 37 °C; Km(Benzyloxycarbonyl-Gln-Leu) 0.007 ± 0.001 M, concentration(Benzyloxycarbonyl-Gln-Leu) 0.0014 to 0.035 M, kcat/Km(Benzyloxycarbonyl-Gln-Leu) 300 M^-1 s^-1, kcat 2.117 s^-1